Escherichia coli K-12 MG1655: enzymatic reactions outside pathways, EC 5.4

Source: EcoCyc

Reactions:
- a uridine2604 in 23S rRNA => a 23S rRNA pseudouridine2604 (EC 5.4.99.21; RXN-11835)
   enzyme: 23S rRNA pseudouridine2604 synthase, encoded by rluF (b4022); evidence: experimental, PMID 11720289, 19298824, 27551044
- a uridine35 in tRNA => a pseudouridine35 in tRNA (EC 5.4.99; RXN0-7253)
   enzyme: tRNATyr pseudouridine35 synthase, encoded by rluF (b4022); evidence: experimental, PMID 27551044
- a uridine32 in tRNA => a tRNA pseudouridine32 (EC 5.4.99.28; RXN-11842)
   enzyme: tRNA pseudouridine32 synthase, encoded by rluA (b0058); inhibited by a RNA containing 5-fluorouridine; evidence: experimental, PMID 7493321, 10383384, 10529181, 14730018
- a tRNA uridine55 => a tRNA pseudouridine55 (EC 5.4.99.25; RXN-11839)
   enzyme: tRNA pseudouridine55 synthase, encoded by truB (b3166); Km a tRNA uridine55 0.148 µM, a tRNA uridine55 0.146 µM; kcat a tRNA uridine55 0.11 /s, a tRNA uridine55 0.12 /s; evidence: experimental, PMID 7489483, 11142385, 10529181, 10428788, 10924141, 15581587, 16300397, 21998096, 27849601, 32385137, 24371284. Note: Enzymatic activity is not dependent on the presence of a metal ion [PMID 15581587]. The preferred substrate is unmodified tRNA [PMID 32385137].
- a 23S rRNA uridine2605 => a pseudouridine2605 in 23S rRNA (EC 5.4.99.22; RXN-11836)
   enzyme: 23S rRNA pseudouridine2605 synthase, encoded by rluB (b1269); evidence: experimental, PMID 11720289
- a 16S rRNA uridine516 => a 16S rRNA pseudouridine516 (EC 5.4.99.19; RXN-11833)
   enzyme: 16S rRNA pseudouridine516 synthase, encoded by rsuA (b2183); evidence: experimental, PMID 10376875, 7612632, 32486254. Note: Purification of the enzyme described in [PMID 7612632] was done with E. coli MRE600.
- α-lactose <=> allolactose (EC 5.4.1; RXN0-5363)
   enzyme: β-galactosidase, encoded by lacZ (b0344); evidence: experimental, PMID 14324815, 4562709, 4962166
- a 23S rRNA uridine746 => a 23S rRNA pseudouridine746 (EC 5.4.99.29; RXN-11843)
   enzyme: 23S rRNA pseudouridine746 synthase, encoded by rluA (b0058); evidence: experimental, PMID 10383384, 7493321
- a tRNA uridine65 => a tRNA pseudouridine65 (EC 5.4.99.26; RXN-11840)
   enzyme: tRNA pseudouridine65 synthase, encoded by truC (b2791); evidence: experimental, PMID 11720289
- a 23S rRNA uridine1911/1915/1917 => a 23S rRNA pseudouridine1911/1915/1917 (EC 5.4.99.23; RXN-11837)
   enzyme: 23S rRNA pseudouridine1911/1915/1917 synthase, encoded by rluD (b2594); Km a 23S rRNA uridine1911/1915/1917 0.98 µM; kcat a 23S rRNA uridine1911/1915/1917 0.0328333 /s; evidence: experimental, PMID 9843401, 9814761, 11087118, 20817755
- a 23S rRNA uridine2457 => a 23S rRNA pseudouridine2457 (EC 5.4.99.20; RXN-11834)
   enzyme: 23S rRNA pseudouridine2457 synthase, encoded by rluE (b1135); kcat a 23S rRNA uridine2457 1.7 /s; evidence: experimental, PMID 11720289, 29555553
- L-lysine <=> (R)-β-lysine (EC 5.4.3; RXN0-5192)
   enzyme: lysine 2,3-aminomutase, encoded by epmB (b4146); cofactors: S-adenosyl-L-methionine, [4Fe-4S] iron-sulfur cluster, pyridoxal 5'-phosphate; Km L-lysine 5000 µM; evidence: experimental, PMID 17042480. Note: The kcat value of the E. coli enzyme is 0.1% of that of the clostridial enzyme [PMID 17042480].
- a tRNA uridine38-40 => a tRNA pseudouridine38-40 (EC 5.4.99.12; TRNA-PSEUDOURIDINE-SYNTHASE-I-RXN)
   enzyme: tRNA pseudouridine38-40 synthase, encoded by truA (b2318); inhibited by tRNA (competitive); Km a tRNA uridine38-40 0.086 µM, a tRNA uridine38-40 0.94 µM; kcat a tRNA uridine38-40 0.7 /s, a tRNA uridine38-40 0.73 /s; evidence: experimental, PMID 3276686, 323237, 3514581, 8999885, 9425056, 17466622, 21998096
- a tRNA uridine13 => a tRNA pseudouridine13 (EC 5.4.99.27; RXN-11841)
   enzyme: tRNA pseudouridine13 synthase, encoded by truD (b2745); Km a tRNA uridine13 0.38 µM; kcat a tRNA uridine13 0.000966667 /s; evidence: experimental, PMID 12756329, 19664587
- a 23S rRNA uridine955/2504/2580 => a 23S rRNA pseudouridine955/2504/2580 (EC 5.4.99.24; RXN-11838)
   enzyme: 23S rRNA pseudouridine955/2504/2580 synthase, encoded by rluC (b1086); evidence: experimental, PMID 9660827, 9843401
- β-D-glucopyranose 1-phosphate <=> β-D-glucose 6-phosphate (EC 5.4.2.6; BETA-PHOSPHOGLUCOMUTASE-RXN)
   enzyme: β-phosphoglucomutase, encoded by ycjU (b1317); cofactors: Mg2+; Km β-D-glucose 6-phosphate 1190 µM, β-D-glucopyranose 1-phosphate 18.5 µM; kcat β-D-galactose 1-phosphate 0.47 /s, β-D-allose 1-phosphate 10.5 /s, β-D-glucose 6-phosphate 0.5 /s, β-D-glucopyranose 1-phosphate 21 /s; evidence: experimental, PMID 25848029, 16990279, 29684280. Note: [PMID 29684280] used preincubation with α-D-glucose-1,6-bisphosphate to fully activate the enzyme.  The equilibrium constant of the reaction is 47 ± 2 [PMID 29684280].
